TRP channels in quiescent versus synthetic arterial myocytes
The nonexcitable smooth muscle: Remodeling the smooth muscle ion transport toolkit in disease. Martin T. Johnson, et al. Physiol Rev. 2026 Jul 01;106(3). PMC13218283, F11

Left of the dotted line represents signaling in quiescent myocytes, and the right represents synthetic myocytes. TRPV1 and TRPM8 channels, which are activated by heat and cold respectively, are predominantly expressed in quiescent myocytes and downregulated in synthetic myocytes. Activation of these channels was shown to inhibit the activation of fibroproliferative genes through various mechanisms. TRPV1 activation by capsaicin activates AMPK (to induce autophagy) and activates PPAR⍺ while inhibiting AKT (to reduce remodeling). TRPM8 inhibits RhoA, ROCK, and JAK2 to cause myocyte relaxation. TRPC1,3,4, and 6, TRPM7, TRPP1/2 and Piezo-1 are functional in quiescent myocytes but show increased expression in synthetic arterial myocytes. TRPC1,3,4, and 6 and TRPM7 are activated by PLC-coupled receptors. Piezo-1 is a bona fide mechanosensitive nonselective channel while TRPP1/2 were also proposed as mechanosensitive channels. Activation of these channels induces the induction of fibroproliferative pathways through various mechanisms. Studies proposed that TRPC3 activates EGFR, TRPC4 activates CREB, TRPM7 activates Pyk2, ERK, and MEK, and Piezo-1 couples to the YAP pathway. Created using BioRender

Automatic matches of the figure's words to Homo sapiens gene names (unchecked): TRPM4, PIEZO1, TRPV1, TRPM8, NACA2, TRPC4, TRPC1, TRPC3, TRPC6, TRPM7, PPARA, ROCK2, JAK2, RHOA, EGFR, TEAD4
